Left side:
- L-histidyl-glycine [His-Gly zwitterion] (outside): CHEBI:229957; formula C8H12N4O3, charge 0; SMILES [NH3+][C@@H](Cc1c[nH]cn1)C(=O)NCC(=O)[O-]
Right side:
- L-histidyl-glycine [His-Gly zwitterion] (inside): CHEBI:229957; formula C8H12N4O3, charge 0; SMILES [NH3+][C@@H](Cc1c[nH]cn1)C(=O)NCC(=O)[O-]
Reaction SMILES (left to right): [NH3+][C@@H](CC1=CNC=N1)C(=O)NCC(=O)[O-]>>[NH3+][C@@H](CC1=CNC=N1)C(=O)NCC(=O)[O-]
Status: approved, transport across a membrane, chemically balanced.

Enzymes curated in Swiss-Prot (6 proteins, 6 organisms):
- Homo sapiens (Human): MFSD1, Lysosomal dipeptide transporter MFSD1 (Q9H3U5; experimental; PMID:38507452)
- Bos taurus (Bovine): MFSD1, Lysosomal dipeptide transporter MFSD1 (Q1JQC1; by similarity)
- Danio rerio (Zebrafish) (Brachydanio rerio): mfsd1, Lysosomal dipeptide transporter MFSD1 (Q32LQ6; by similarity)
- Gallus gallus (Chicken): MFSD1, Lysosomal dipeptide transporter MFSD1 (Q5ZIT9; by similarity)
- Mus musculus (Mouse): Mfsd1, Lysosomal dipeptide transporter MFSD1 (Q9DC37; by similarity)
- Pongo abelii (Sumatran orangutan) (Pongo pygmaeus abelii): MFSD1, Lysosomal dipeptide transporter MFSD1 (Q5R8G5; by similarity)

Literature: PMID:38507452

These participants make up RHEA:79395: L-histidyl-glycine(out) = L-histidyl-glycine(in)
Specific form of: L-histidyl-L-alpha-amino acid(out) = L-histidyl-L-alpha-amino acid(in) (RHEA:79379)
